CMP-3-deoxy-D-manno-octulosonate biosynthesis in Francisella tularensis subsp. novicida (strain ATCC 15482 / CCUG 33449 / U112)

Class: Nucleotide-sugar biosynthesis

Sub-pathway: CMP-3-deoxy-D-manno-octulosonate from 3-deoxy-D-manno-octulosonate and CTP
Step 1 of 1: 3-deoxy-manno-octulosonate cytidylyltransferase, gene kdsB (FTN_0683), UniProt A0Q5R0, EC 2.7.7.38
  3-deoxy-alpha-D-manno-oct-2-ulosonate + CTP = CMP-3-deoxy-beta-D-manno-octulosonate + diphosphate [RHEA:23448]
  Location: Cytoplasm
  Evidence for the pathway: by sequence model
